MNXR188198: tetrahydromethanopterin synthesis reaction 16

Reaction: S-adenosyl-L-homocysteine + 7,8-dihydromethanopterin = S-adenosyl-L-methionine + Monomethylated 7,8-dihydromethanoterin
Not balanced or not checked.
Compounds:
- S-adenosyl-L-homocysteine (MNXM1102167; chebi:57856), C14H20N6O5S, charge 0, SMILES NC1=NC=NC2=C1N=CN2[C@@H]1O[C@H](CSCC[C@H]([NH3+])C(=O)[O-])[C@@H](O)[C@H]1O
- 7,8-dihydromethanopterin (MNXM3586; chebi:72788), C30H40N6O16P, charge -3, SMILES C[C@@H]1NC2=C(N=C1[C@@H](C)NC1=CC=C(C[C@H](O)[C@H](O)[C@H](O)CO[C@H]3O[C@H](COP(=O)([O-])O[C@@H](CCC(=O)[O-])C(=O)[O-])[C@@H](O)[C@H]3O)C=C1)C(=O)NC(N)=N2
- S-adenosyl-L-methionine (MNXM1363767; chebi:59789), C15H23N6O5S, charge 1, SMILES C[S+](CC[C@H]([NH3+])C(=O)[O-])C[C@H]1O[C@@H](N2C=NC3=C2N=CN=C3N)[C@H](O)[C@@H]1O
- Monomethylated 7,8-dihydromethanoterin (MNXM7544; biggM:mmh2mpt)

The same reaction in each source database:
- BiGG H4MPTS16: S-Adenosyl-L-homocysteine + H+ + 7,8-dihydromethanopterin = S-Adenosyl-L-methionine + Monomethylated 7,8-dihydromethanoterin
- ModelSEED rxn10551 (tetrahydromethanopterin synthesis reaction 16; H4MPTS16): S-Adenosyl-L-methionine + monomethylated 7,8-dihydromethanoterin = S-Adenosyl-homocysteine + H+ + 7,8-Dihydromethanopterin
